Prkcg, protein kinase C, gamma (Mus musculus)
=============================================

Lipid-related gene in the LIPID MAPS Proteome Database (LMP000809). Gene ID 18752. UniProt P63318, Q2NKI4.

Synonyms: PKCgamma; Pkcc; Prkcc
Map Location: 7 A1 7 1.93 cM
EC Number: 2.7.11.13
Catalytic Activity: ATP + a protein = ADP + a phosphoprotein.
Cofactor: Name=Ca(2+); Xref=ChEBI:CHEBI:29108; Evidence={ECO:0000250}; Note=Binds 3 Ca(2+) ions per subunit. The ions are bound to the C2 domain. {ECO:0000250};
Disruption Phenotype: Mice exhibit impaired motor coordination due to the inability to eliminate multiple climbing fibers during innervation of Purkinje cells. 40% of Purkinje cells are still innervated by multiple climbing fibers. {ECO:0000269 PubMed:8548809}.
Enzyme Regulation: Classical (or conventional) PKCs (PRKCA, PRKCB and PRKCG) are activated by calcium and diacylglycerol (DAG) in the presence of phosphatidylserine. Three specific sites; Thr-514 (activation loop of the kinase domain), Thr-655 (turn motif) and Thr-674 (hydrophobic region), need to be phosphorylated for its full activation.
Function: Calcium-activated, phospholipid- and diacylglycerol (DAG)-dependent serine/threonine-protein kinase that plays diverse roles in neuronal cells and eye tissues, such as regulation of the neuronal receptors GRIA4/GLUR4 and GRIN1/NMDAR1, modulation of receptors and neuronal functions related to sensitivity to opiates, pain and alcohol, mediation of synaptic function and cell survival after ischemia, and inhibition of gap junction activity after oxidative stress. Binds and phosphorylates GRIA4/GLUR4 glutamate receptor and regulates its function by increasing plasma membrane-associated GRIA4 expression. In primary cerebellar neurons treated with the agonist 3,5-dihyidroxyphenylglycine, functions downstream of the metabotropic glutamate receptor GRM5/MGLUR5 and phosphorylates GRIN1/NMDAR1 receptor which plays a key role in synaptic plasticity, synaptogenesis, excitotoxicity, memory acquisition and learning. May be involved in the regulation of hippocampal long-term potentiation (LTP), but may be not necessary for the process of synaptic plasticity. May be involved in desensitization of mu-type opioid receptor-mediated G-protein activation in the spinal cord, and may be critical for the development and/or maintenance of morphine-induced reinforcing effects in the limbic forebrain. May modulate the functionality of mu-type-opioid receptors by participating in a signaling pathway which leads to the phosphorylation and degradation of opioid receptors. May also contribute to chronic morphine-induced changes in nociceptive processing. Plays a role in neuropathic pain mechanisms and contributes to the maintenance of the allodynia pain produced by peripheral inflammation. Plays an important role in initial sensitivity and tolerance to ethanol, by mediating the behavioral effects of ethanol as well as the effects of this drug on the GABA(A) receptors. During and after cerebral ischemia modulate neurotransmission and cell survival in synaptic membranes, and is involved in insulin-induced inhibition of necrosis, an important mechanism for minimizing ischemic injury. Required for the elimination of multiple climbing fibers during innervation of Purkinje cells in developing cerebellum. Is activated in lens epithelial cells upon hydrogen peroxide treatment, and phosphorylates connexin-43 (GJA1/CX43), resulting in disassembly of GJA1 gap junction plaques and inhibition of gap junction activity which could provide a protective effect against oxidative stress. Phosphorylates p53/TP53 and promotes p53/TP53- dependent apoptosis in response to DNA damage (By similarity). {ECO:0000250}.
Ptm: Autophosphorylation on Thr-674 appears to regulate motor functions of junctophilins, JPH3 and JPH4. {ECO:0000269 PubMed:17904530}.
Ptm: Ubiquitinated. {ECO:0000250}.
Similarity: Belongs to the protein kinase superfamily. AGC Ser/Thr protein kinase family. PKC subfamily. {ECO:0000305}.
Similarity: Contains 1 AGC-kinase C-terminal domain. {ECO:0000305}.
Similarity: Contains 1 C2 domain. {ECO:0000255 PROSITE- ProRule:PRU00041}.
Similarity: Contains 1 protein kinase domain. {ECO:0000255 PROSITE-ProRule:PRU00159}.
Similarity: Contains 2 phorbol-ester/DAG-type zinc fingers. {ECO:0000255 PROSITE-ProRule:PRU00226}.
Subcellular Location: Cytoplasm. Cytoplasm, perinuclear region {ECO:0000250}. Cell membrane; Peripheral membrane protein. Cell junction, synapse, synaptosome. Cell projection, dendrite {ECO:0000250}. Note=Translocates to synaptic membranes on stimulation.
Subunit: Interacts with CDCP1 and GRIA4. Interacts with TP53INP1 and p53/TP53. {ECO:0000250}.
Tissue Specificity: Expressed in brain cerebellum and cortex. Highly expressed in Purkinje cells. {ECO:0000269 PubMed:17904530}.
KEGG pathways: Inflammatory mediator regulation of TRP channels; Oxytocin signaling pathway; Ras signaling pathway; Thyroid hormone signaling pathway
GO function: ATP binding (IEA); calcium-dependent protein kinase C activity (IEA); protein serine/threonine/tyrosine kinase activity (ISO); zinc ion binding (IEA)
GO process: chemosensory behavior (IMP); innervation (IMP); intracellular signal transduction (IEA); learning or memory (IEA); negative regulation of neuron apoptotic process (ISS); negative regulation of protein catabolic process (IEA); negative regulation of protein ubiquitination (IEA); positive regulation of mismatch repair (IEA); protein autophosphorylation (IEA); response to morphine (IMP); response to pain (IMP); synaptic transmission (IMP)
GO component: cell-cell junction (IDA); cytoplasm (IDA); cytosol (ISS); dendrite (IDA); nucleus (IDA); perinuclear region of cytoplasm (ISS); plasma membrane (IDA); synaptic membrane (IDA)
Domains: AGC-kinase, C-terminal; C2 domain; Diacylglycerol/phorbol-ester binding; Protein kinase C, alpha/beta/gamma types; Protein kinase C-like, phorbol ester/diacylglycerol-binding domain; Protein kinase domain; Protein kinase, ATP binding site; Protein kinase, C-terminal; Protein kinase-like domain; Serine/threonine-protein kinase, active site; Serine/threonine/dual specificity protein kinase, catalytic domain